3-oxochol-4,22-dien-24-oyl-CoA (cpd24003) in ModelSEED biochemistry

formula C45H64N7O18P3S, charge -4, mass 1119.0; SMILES C[C@H](/C=C/C(=O)SCCNC(=O)CCNC(=O)[C@H](O)C(C)(C)COP(=O)([O-])OP(=O)([O-])OC[C@H]1O[C@@H](n2cnc3c(N)ncnc32)[C@H](O)[C@@H]1OP(=O)([O-])[O-])[C@H]1CC[C@H]2[C@@H]3CCC4=CC(=O)CC[C@]4(C)[C@H]3CC[C@]12C; InChIKey KECDKXTVBMMQTC-FZQSAGNESA-J

Synonyms: (22E)-3-oxo-chol-4,22-dien-24-oyl-CoA; (22E)-3-oxochola-4,22-dien-24-oyl-CoA; 3-oxochola-4,22-dien-24-oyl-CoA(4-)

MetaCyc CPD-13697; ChEBI 136759

Formed in:
- Acceptor + 3-oxochol-4-en-24-oyl-CoA <=> 3-oxochol-4,22-dien-24-oyl-CoA + Donor-H2 (rxn23123, EC 1.3.99.-)
- 22-hydroxy-3-oxochol-4-en-24-oyl-CoA <=> H2O + 3-oxochol-4,22-dien-24-oyl-CoA (rxn23124, EC 4.2.1.-)
- Sulfur-Acceptors + 3-oxochol-4-en-24-oyl-CoA <=> 2 H+ + 3-oxochol-4,22-dien-24-oyl-CoA + Donor-H2 (rxn52328)